Depiction of how D1 and c-Myc proteins regulate CDDP-induced cell death, with arrow indicating induction and hyphen (-|) indicating inhibition
Cyclin D1 inhibits whereas c-Myc enhances the cytotoxicity of cisplatin in mouse pancreatic cancer cells via regulation of several members of the NF-κB and Bcl-2 families. Ayman El-Kady, et al. J Carcinog. 2011;10:24. PMC3243339, F8

Depiction of how D1 and c-Myc proteins regulate CDDP-induced cell death, with arrow indicating induction and hyphen (-|) indicating inhibition. CDDP causes an increase in the c-Myc level but a slightly latent decrease in the D1 level. D1 induces but c-Myc inhibits RelA, RelB, Nfκb1 and Nfκb2 expression, resulting in an increased or decreased NF-κB activity, respectively. The expression of Bcl-2 and Mcl-1 as critical NF-κB targets is changed accordingly. D1 also induces BIRC5 but inhibits Noxa while c-Myc induces Noxa without affecting BIRC5 expression. c-Myc is known to have other molecular pathways to cause cell death but whether D1 also has other pathways is currently unclear. Moreover, D1 and c-Myc may repress each other, thus affecting the other's apoptotic pathway as a secondary (i.e. indirect) mechanism to elicit its effects on cell death

Candidate Homo sapiens genes, from OCR of the figure and alias matching: RELA, RELB, NFKB1, BIRC5
Candidate Mus musculus genes, from OCR of the figure and alias matching: Rela, Relb, Nfkb1, Nfkb2, Birc5
